Possible Homo sapiens genes, matched automatically to the figure's text: SETD2, GABPA, NFE2L2, PRKAA1, PRKAA2, PRKAB1, PRKAB2, PRKAG1, PRKAG2, PRKAG3, TP53, TP63, TP73, FOXO3, BECN1, MAP1LC3A, MTOR, RPTOR, BNIP3

Caption: ROS regulate the transcription of genes involved in autophagy. ROS trigger various transcription factors, including HIF-1, Nrf2, p53, and FOXO3, to modulate gene transcription. These factors translocate to the nucleus and interact with different signaling pathways, including autophagy-related pathways such as the AMPK and mTORC1 signaling pathways. Autophagy-related proteins such as Beclin1, LC3, ATG proteins, and BNIP3 are regulated through these pathways in response to oxidative stress, which might regulate the selective autophagic degradation of peroxisomes, known as pexophagy
Paper: Pexophagy and Oxidative Stress: Focus on Peroxisomal Proteins and Reactive Oxygen Species (ROS) Signaling Pathways. Xiaofan Wei, et al. Antioxidants (Basel). 2025 Feb;14(2). PMC11851658, F3
Pathway figure: ROS regulate the transcription of genes involved in autophagy
